Methylprednisolone
Mus musculus, Comparative Toxicogenomics Database, MeSH D008775

Methylprednisolone results in decreased expression of protein:
- Il4, Il5 (PMID 7988651)
- Mpo, Tnf (PMID 28557239)

Methylprednisolone results in increased expression of protein:
- Il10 (PMID 28557239)

Interactions in context:
- Methylprednisolone inhibits the reaction [DMD gene mutant form results in increased expression of RELA protein modified form] (PMID 26930420)
- Methylprednisolone inhibits the reaction [DMD gene mutant form results in increased expression of SIRT1 mRNA] (PMID 26930420)
- Methylprednisolone inhibits the reaction [Alpha-Amanitin results in increased expression of GPT protein] (PMID 30891624)
- [Polymyxin B co-treated with Methylprednisolone] inhibits the reaction [Alpha-Amanitin results in increased expression of GPT protein] (PMID 30891624)
- cobaltiprotoporphyrin inhibits the reaction [Methylprednisolone inhibits the reaction [Glucose results in increased secretion of INS1 protein]] (PMID 15919478)
- Methylprednisolone inhibits the reaction [Glucose results in increased secretion of INS1 protein] (PMID 15919478)
- Methylprednisolone inhibits the reaction [Alpha-Amanitin results in increased activity of MPO protein] (PMID 30891624)
- [Polymyxin B co-treated with Methylprednisolone] inhibits the reaction [Alpha-Amanitin results in increased activity of MPO protein] (PMID 30891624)
- [Cyclophosphamide co-treated with Methylprednisolone] inhibits the reaction [Paraquat results in increased expression of TNF protein] (PMID 33737140)

Effects on cell and tissue processes:
- [Cyclophosphamide co-treated with Methylprednisolone] inhibits the reaction [[Paraquat affects 4-hydroxyproline metabolic process] which results in increased abundance of Hydroxyproline], in Serum (PMID 33737140)
- [Methylprednisolone co-treated with Polymyxin B] inhibits the reaction [Alpha-Amanitin results in decreased adult feeding behavior] (PMID 30891624)
- Methylprednisolone results in increased aspartate biosynthetic process, in Brain (PMID 28557239)
- Methylprednisolone promotes the reaction [INS protein results in increased establishment of protein localization to plasma membrane], in 3T3-L1 Cells (PMID 30591588)
- Methylprednisolone promotes the reaction [[INS protein results in increased establishment of protein localization to plasma membrane] which affects the localization of SLC2A4 protein], in 3T3-L1 Cells (PMID 30591588)
- Methylprednisolone results in decreased gamma-aminobutyric acid biosynthetic process, in Brain (PMID 28557239)
- Methylprednisolone results in increased glutamate biosynthetic process, in Brain (PMID 28557239)
- Methylprednisolone affects glutathione metabolic process, in Brain (PMID 28557239)
- [Methylprednisolone affects glutathione metabolic process] which results in increased abundance of Glutathione, in Brain (PMID 28557239)
- Methylprednisolone results in decreased glycine biosynthetic process, in Brain (PMID 28557239)
- Methylprednisolone inhibits the reaction [Alpha-Amanitin results in increased inflammatory response], in Kidney (PMID 30891624)
- [Polymyxin B co-treated with Methylprednisolone] inhibits the reaction [Alpha-Amanitin results in increased inflammatory response], in Kidney (PMID 30891624)
- Methylprednisolone results in decreased lipid oxidation, in Brain (PMID 28557239)
- [Methylprednisolone results in decreased lipid oxidation] which results in decreased abundance of Thiobarbituric Acid Reactive Substances, in Brain (PMID 28557239)
- [Methylprednisolone co-treated with Polymyxin B] inhibits the reaction [Alpha-Amanitin results in increased necrotic cell death], in Liver (PMID 30891624)
- Methylprednisolone inhibits the reaction [Alpha-Amanitin results in increased necrotic cell death], in Kidney Tubules (PMID 30891624)
- Methylprednisolone results in decreased nitric oxide biosynthetic process, in Brain (PMID 28557239)
- Methylprednisolone results in decreased norepinephrine biosynthetic process, in Brain (PMID 28557239)
- Methylprednisolone inhibits the reaction [DMD gene mutant form results in decreased positive regulation of monoatomic ion transmembrane transport], in Muscle, Skeletal (PMID 26930420)
- Methylprednisolone results in decreased positive regulation of multicellular organism growth, in Muscle, Skeletal (PMID 26930420)
- Methylprednisolone results in decreased positive regulation of superoxide anion generation, in Muscle, Skeletal (PMID 26930420)
- [Methylprednisolone co-treated with Polymyxin B] inhibits the reaction [Alpha-Amanitin results in increased protein oxidation], in Liver (PMID 30891624)
- Methylprednisolone inhibits the reaction [Alpha-Amanitin results in increased protein oxidation], in Kidney (PMID 30891624)
- [Polymyxin B co-treated with Methylprednisolone] inhibits the reaction [Alpha-Amanitin results in increased protein oxidation], in Kidney (PMID 30891624)
- Methylprednisolone inhibits the reaction [DMD gene mutant form results in decreased regulation of cytosolic calcium ion concentration], in Muscle, Skeletal (PMID 26930420)
- [Methylprednisolone co-treated with Polymyxin B] inhibits the reaction [Alpha-Amanitin results in increased vacuole organization], in Liver, Cytoplasm (PMID 30891624)
- [Methylprednisolone co-treated with Polymyxin B] inhibits the reaction [Alpha-Amanitin results in increased vacuole organization], in Kidney (PMID 30891624)
